Possible Homo sapiens genes, matched automatically to the figure's text: STS

Caption: Physiological, metabolic, and transcriptional changes driven by exogenous Ca in grape berries from vines cv. Loureiro. Arrows pointing upward indicate increase in comparison to control berries, while arrows pointing downward indicate decrease. The pathway was based on the information from Kyoto Encyclopedia of Genes and Genomes – KEGG database.
Paper: Exogenous Calcium Delays Grape Berry Maturation in the White cv. Loureiro While Increasing Fruit Firmness and Flavonol Content. Viviana Martins, et al. Front Plant Sci. 2021;12:742887. PMC8430324, F6
Pathway figure: Exogenous Calcium Delays Grape Berry Maturation in the White cv. Loureiro While Increasing Fruit Firmness and Flavonol Content
